RPS15A: innate immunity interactions
Curated in InnateDB. Organism: Homo sapiens.

- RNF2 (RING1B) physically associates with RPS15A (physical association). anti bait coimmunoprecipitation, epithelial cell, prostate gland, PMID 24457600